Biotin biosynthesis in Lysinibacillus sphaericus (Bacillus sphaericus)

Class: Cofactor biosynthesis

Member: 8-amino-7-oxononanoate synthase, gene bioF, UniProt P22806, EC 2.3.1.47
  6-carboxyhexanoyl-[ACP] + L-alanine + H(+) = (8S)-8-amino-7-oxononanoate + holo-[ACP] + CO2 [RHEA:42288]
  Cofactors: pyridoxal 5'-phosphate
  Function: Catalyzes the decarboxylative condensation of pimeloyl-[acyl-carrier protein] and L-alanine to produce 8-amino-7-oxononanoate (AON), [acyl-carrier protein], and carbon dioxide (By similarity). Can also use pimeloyl-CoA instead of pimeloyl-ACP as substrate.

Sub-pathway: 7,8-diaminononanoate from 8-amino-7-oxononanoate (SAM route)
Step 1 of 1: Adenosylmethionine-8-amino-7-oxononanoate aminotransferase, gene bioA, UniProt P22805, EC 2.6.1.62
  (8S)-8-amino-7-oxononanoate + S-adenosyl-L-methionine = S-adenosyl-4-methylsulfanyl-2-oxobutanoate + (7R,8S)-7,8-diammoniononanoate [RHEA:16861]
  Cofactors: pyridoxal 5'-phosphate
  Regulation: Inhibited by KAPA at concentrations higher than 0.05 mM.
  Location: Cytoplasm
  Function: Catalyzes the transfer of the alpha-amino group from S-adenosyl-L-methionine (SAM) to 7-keto-8-aminopelargonic acid (KAPA) to form 7,8-diaminopelargonic acid (DAPA). It is the only aminotransferase known to utilize SAM as an amino donor.

Sub-pathway: biotin from 7,8-diaminononanoate
Step 1 of 2: ATP-dependent dethiobiotin synthetase BioD, gene bioD, UniProt P22818, EC 6.3.3.3
  (7R,8S)-7,8-diammoniononanoate + CO2 + ATP = (4R,5S)-dethiobiotin + ADP + phosphate + 3 H(+) [RHEA:15805]
  Cofactors: Mg(2+)
  Location: Cytoplasm
  Evidence for the pathway: by sequence model
Step 2 of 2: Biotin synthase, gene bioB, UniProt P19206, EC 2.8.1.6
  (4R,5S)-dethiobiotin + (sulfur carrier)-SH + 2 reduced [2Fe-2S]-[ferredoxin] + 2 S-adenosyl-L-methionine = (sulfur carrier)-H + biotin + 2 5'-deoxyadenosine + 2 L-methionine + 2 oxidized [2Fe-2S]-[ferredoxin] [RHEA:22060]
  Cofactors: [4Fe-4S] cluster, [2Fe-2S] cluster
  Function: Catalyzes the conversion of dethiobiotin (DTB) to biotin by the insertion of a sulfur atom into dethiobiotin via a radical-based mechanism.
  Evidence for the pathway: by sequence model
